Gene set: POECKE_C5_6H_PST-AVRRPT2_DIFF
Species: Arabidopsis thaliana
Database: PlantGSEA
Description: Differentially regulated genes in cluster c5 are from gene-expression profiles 6h after inoculation with Pst avrRpt2. (Table S2 PubmedID:18083910)

Natural variation in gene expression (expression traits or e-traits) is increasingly used for the discovery of genes controlling traits. An important question is whether a particular e-trait is correlated with a phenotypic trait. Here, we examined the correlations between phenotypic traits and e-traits among 10 Arabidopsis thaliana accessions. We studied defense against Pseudomonas syringae pv tomato DC3000 (Pst), with a focus on resistance gene¨Cmediated resistance triggered by the type III effector protein AvrRpt2. As phenotypic traits, we measured growth of the bacteria and extent of the hypersensitive response (HR) as measured by electrolyte leakage. Genetic variation among accessions affected growth of Pst both with (Pst avrRpt2) and without (Pst) the AvrRpt2 effector. Variation in HR was not correlated with variation in bacterial growth. We also collected gene expression profiles 6 h after mock and Pst avrRpt2 inoculation using a custom microarray. Clusters of genes whose expression levels are correlated with bacterial growth or electrolyte leakage were identified. Thus, we demonstrated that variation in gene expression profiles of Arabidopsis accessions collected at one time point under one experimental condition has the power to explain variation in phenotypic responses to pathogen attack
Authors: Liming Lai and Xijin Ge
Collection: Literature

Genes (30):
- ACA2
- ALD1 (AGD2-like defense response protein 1)
- AOS (allene oxide synthase)
- AT1G26380 (FAD-binding Berberine family protein)
- AT2G17500 (Auxin efflux carrier family protein)
- AT3G09010 (Protein kinase superfamily protein)
- AT3G16370 (GDSL-like Lipase/Acylhydrolase superfamily protein)
- AT4G25030 (Serine/Threonine-kinase)
- AT4G25900 (Galactose mutarotase-like superfamily protein)
- AT4G32930 (uncharacterized protein)
- AT4G38540 (FAD/NAD(P)-binding oxidoreductase family protein)
- CAD9 (cinnamyl alcohol dehydrogenase 9)
- ckl8 (casein kinase I-like 8)
- COR413-PM1 (cold regulated 413 plasma membrane 1)
- COR47 (cold-regulated 47)
- CORI3 (Tyrosine transaminase family protein)
- CYP76C2 (cytochrome P450, family 76, subfamily C, polypeptide 2)
- GDH2 (glutamate dehydrogenase 2)
- GSTF3 (glutathione S-transferase F3)
- LP1 (lipid transfer protein 1)
- LTI78 (low-temperature-responsive protein 78 (LTI78) / desiccation-responsive protein 29A (RD29A))
- NIT4 (nitrilase 4)
- OHP (one helix protein)
- PAD3 (Cytochrome P450 superfamily protein)
- PCR2 (PLANT CADMIUM RESISTANCE 2)
- PLDGAMMA3 (phospholipase D gamma 3)
- RD22 (BURP domain-containing protein)
- TSB1 (tryptophan synthase beta-subunit 1)
- WAK3 (wall associated kinase 3)
- XTH10 (xyloglucan endotransglucosylase/hydrolase 10)
